Phosphatidylethanolamine Biosynthesis PE(11M5/9D5) (SMP0030380, PW031262)

Organism: Homo sapiens
Category: Metabolite Pathway / Metabolic

Description
Phosphatidylethanolamines (PE) are a class of phospholipids that incorporate a phosphoric acid headgroup into a diacylglycerol backbone. They are the second most abundant phospholipid in eukaryotic cell membranes, and contrary to phosphatidylcholine, it is concentrated with phosphatidylserine in the cell membrane's inner leaflet. In Homo sapiens, there exist two phosphatidylethanolamine biosynthesis pathways. In the visualization, all enzymes that are dark green in colour are membrane-localized. The first pathway synthesizes phosphatidylethanolamine from ethanolamine via the Kennedy pathway. First, the cytosol-localized enzyme choline/ethanolamine kinase catalyzes the conversion of choline into phosphocholine. Second, choline-phosphate cytidylyltransferase, localized to the endoplasmic reticulum membrane, catalyzes the conversion of phosphocholine to CDP-choline. Last, choline/ethanolaminephosphotransferase catalyzes phosphatidylcholine biosynthesis from CDP-choline. It requires either magnesium or manganese ions as cofactors. Phosphatidylethanolamine is also synthesized from phosphatidylserine at the mitochondrial inner membrane by phosphatidylserine decarboxylase. Phosphatidylserine, itself, is synthesized using a base-exchange reaction with phosphatidylcholine. This reaction is catalyzed by phosphatidylserine synthase which is located in the endoplasmic reticulum membrane.

Reactions and transport
1. PC(11M5/9D5) + L-Serine => PS(11M5/9D5) + Choline; catalyst: Phosphatidylserine synthase 1 (PTDSS1); EC 2.7.8.-
2. PS(11M5/9D5) => PE(11M5/9D5) + Carbon dioxide; catalyst: Phosphatidylserine decarboxylase proenzyme (PISD)
3. Ethanolamine + Adenosine triphosphate => Adenosine diphosphate + Hydrogen Ion + O-Phosphoethanolamine; catalyst: Choline kinase alpha (CHKA); EC 2.7.1.82
4. Cytidine triphosphate + O-Phosphoethanolamine => CDP-Ethanolamine + Pyrophosphate; catalyst: Ethanolamine-phosphate cytidylyltransferase (PCYT2); EC 2.7.7.14
5. DG(11M5/9D5/0:0) + CDP-Ethanolamine => Cytidine monophosphate + PE(11M5/9D5); catalyst: Choline/ethanolaminephosphotransferase 1 (CEPT1)

Linked pathways
Phosphatidylcholine Biosynthesis via PC(11M5/9D5)

Proteins
Phosphatidylserine synthase 1 (PTDSS1, P48651); Phosphatidylserine decarboxylase proenzyme (PISD, Q9UG56); Ethanolamine-phosphate cytidylyltransferase (PCYT2, Q99447); Choline/ethanolaminephosphotransferase 1 (CEPT1, Q9Y6K0); Choline kinase alpha (CHKA, P35790)

Metabolites
Adenosine diphosphate; Adenosine triphosphate; CDP-Ethanolamine; Carbon dioxide; Choline; Cytidine monophosphate; Cytidine triphosphate; DG(11M5/9D5/0:0); Ethanolamine; Hydrogen Ion; L-Serine; O-Phosphoethanolamine; PC(11M5/9D5); PE(11M5/9D5); PS(11M5/9D5); Pyrophosphate

References
PMID 22791820, PMID 10893425, PMID 19915674, PMID 1618328, PMID 16554811, PMID 15489334, PMID 9083101, PMID 14702039